Target: Leukotriene A4 hydrolase
Class: enzyme
Family: Hydrolases & Lipases; Leukotriene and lipoxin metabolism; M1: Aminopeptidase N
Genes: human LTA4H; mouse Lta4h; rat Lta4h

Ligands:
- 4-OMe-ARM1 (activator, activation; human; AC50= 83 nM; PMID 31751136)
- DG-051 (inhibitor, inhibition, selective; pIC50 7.3; human; PMID 19950900)
- LYS006 (inhibitor, inhibition; pIC50 8.7; human)
- LYS006 (inhibitor, inhibition, selective; pIC50 8.4; human; PMID 33592148)
- SC-22716 (inhibitor, inhibition; pIC50 6.7; human; PMID 10691697)
- acebilustat (inhibitor, inhibition; pIC50 7.2-7.2; human)
- bestatin (inhibitor, inhibition, non-selective; pKi 5.4; human; PMID 1846352)
- compound 1a [PMID: 25692029] (inhibitor, inhibition; pKi 8.3; human; PMID 25692029, 18804029)
- kelatorphan (inhibitor, inhibition; pKi 8.0; human)